UBC5 (SGD:S000002466)
Organism: Saccharomyces cerevisiae S288C
Type: Gene Ontology causal activity model

Annotated activities:
- UBC5 acts in protein polyubiquitination [PMID 2154373]
- UBC5 has proteasome binding [PMID 10848595]
- UBC5 has protein binding; input IPA1 [PMID 29519818]
- UBC5 has ubiquitin-protein transferase activity [PMID 2154373]
Other statements:
- UBC5 has no recorded location [GO_REF:0000015]